Organism: Homo sapiens
Source: DisGeNet, disease

Members (8):
- ACHE, BCHE, COL6A1, DMD, FKTN, LAMA2, PRIMA1, SELENON

Category: Muscular Dystrophy